A compound

[Properties]
* Formula: C38H48N8O12S
* Exact mass: 840.3112
* Mol weight: 840.8991

This compound is Mureidomycin A.
KEGG compound C12007
Also called: MRD A

[Cross-references]
* CAS: 114797-04-5
* PubChem: 14166
* ChEBI: 29632
* NIKKAJI: J389.527K
